DLG2
Type: protein
Organism: Homo sapiens
Identifier: Q15700
Protein name: MAGUK scaffold protein DLG2

Targets:
- DLG2 is a component of Scribble_complex_DLG2-LLGL1_variant (complex). PMID 23397623
- DLG2 is a component of Scribble_complex_DLG2-LLGL2_variant (complex). PMID 23397623